Organism: Homo sapiens
Source: miRTarBase
Content: experimentally tested microRNA to target interactions; genes are those of the organism named

Weak evidence from HITS-CLIP, PMID 19536157 (5):
- TRAF1 (TNF receptor associated factor 1)
- LIF (LIF interleukin 6 family cytokine)
- ZNF484 (zinc finger protein 484)
- PGD (phosphogluconate dehydrogenase)
- TADA2A (transcriptional adaptor 2A)

Weak evidence from HITS-CLIP, PMID 21572407 (1):
KIAA1671

Weak evidence from HITS-CLIP, PMID 23313552 (4):
LRRC40, TACR3, FZD2, EFCAB14

Weak evidence from HITS-CLIP, PMID 23706177 (1):
MBNL1

Weak evidence from HITS-CLIP, PMID 23824327 (15):
CCL16, CHRDL1, CRISPLD2, FAM163A, IGF1, KCNN3, KNSTRN, MCM8, NHERF2, PTCHD1, RALGAPB, RPSA2, TIPRL, ZDHHC20, ZNF550

Weak evidence from HITS-CLIP, PMID 24906430 (4):
PPP2R1B, MITF, DRC8, ARHGEF9

Weak evidence from HITS-CLIP, PMID 27418678 (3):
- CCP110 (centriolar coiled-coil protein 110)
- PSMB9 (proteasome 20S subunit beta 9)
- ST18 (ST18 C2H2C-type zinc finger transcription factor)

Weak evidence from PAR-CLIP, HITS-CLIP, PMID 21572407 (1):
MMADHC

Weak evidence from PAR-CLIP, PMID 20371350 (8):
AK4, CELF1, HSPE1-MOB4, INTS15, KATNAL1, MOB4, SMC1A, SYT9

Weak evidence from PAR-CLIP, PMID 21572407 (11):
BRWD3 CYP2U1 EDA2R FAM229B GSG1 HDGF IGLON5 MBNL3 ODF2L RPS3 YOD1

Weak evidence from PAR-CLIP, PMID 22012620 (7):
- NOX5 (NADPH oxidase 5)
- TBL1XR1 (TBL1X/Y related 1)
- NAV1 (neuron navigator 1)
- NEURL1B (neuralized E3 ubiquitin protein ligase 1B)
- AP4S1 (adaptor related protein complex 4 subunit sigma 1)
- TAB1 (TGF-beta activated kinase 1 (MAP3K7) binding protein 1)
- OLR1 (oxidized low density lipoprotein receptor 1)

Weak evidence from PAR-CLIP, PMID 22100165 (6):
- BRMS1L (BRMS1 like transcriptional repressor)
- DSEL (dermatan sulfate epimerase like)
- ZBTB4 (zinc finger and BTB domain containing 4)
- SEMA4F (ssemaphorin 4F)
- SYNJ2BP (synaptojanin 2 binding protein)
- IHH (Indian hedgehog signaling molecule)

Weak evidence from PAR-CLIP, PMID 23446348 (6):
MDM2, NLGN3, ZNF805, FEM1B, NNT, RRM2

Weak evidence from PAR-CLIP, PMID 23592263 (9):
- FAM177A1 (family with sequence similarity 177 member A1)
- HNRNPF (heterogeneous nuclear ribonucleoprotein F)
- PEDS1 (plasmanylethanolamine desaturase 1)
- PEDS1-UBE2V1 (PEDS1-UBE2V1 readthrough)
- REL (REL proto-oncogene, NF-kB subunit)
- SGPL1 (sphingosine-1-phosphate lyase 1)
- STIM1 (stromal interaction molecule 1)
- UBE2V1 (ubiquitin conjugating enzyme E2 V1)
- YWHAE (tyrosine 3-monooxygenase/tryptophan 5-monooxygenase activation protein epsilon)

Weak evidence from PAR-CLIP, PMID 24398324 (3):
- PLAGL2 (PLAG1 like zinc finger 2)
- ORC4 (origin recognition complex subunit 4)
- L2HGDH (L-2-hydroxyglutarate dehydrogenase)

Weak evidence from PAR-CLIP, PMID 26701625 (5):
- DUS2 (dihydrouridine synthase 2)
- KDM6B (lysine demethylase 6B)
- LHX6 (LIM homeobox 6)
- MAFK (MAF bZIP transcription factor K)
- SHOX2 (SHOX homeobox 2)

microRNA: hsa-miR-4711-3p
